MNXR170891: reaction in the MetaNetX namespace

Reaction: GDP (MNXM1103285) + H(+) (MNXM1) + lactate (MNXM733758) = N(2)-(1-hydroxy-2-oxopropyl)-GDP (MNXM746499) + H2O (WATER)
Mass and charge balanced.
Compounds:
- GDP (MNXM1103285; chebi:58189), C10H12N5O11P2, charge -3, SMILES NC1=NC2=C(N=CN2[C@@H]2O[C@H](COP(=O)([O-])OP(=O)([O-])[O-])[C@@H](O)[C@H]2O)C(=O)N1
- H(+) (MNXM1; mnx:PROTON), H, charge 1, SMILES [H+]
- lactate (MNXM733758; chebi:24996), C3H5O3, charge -1, SMILES CC(O)C(=O)[O-]
- N(2)-(1-hydroxy-2-oxopropyl)-GDP (MNXM746499; chebi:141573), C13H16N5O13P2, charge -3, SMILES CC(=O)C(O)NC1=NC2=C(N=CN2[C@@H]2O[C@H](COP(=O)([O-])OP(=O)([O-])[O-])[C@@H](O)[C@H]2O)C(=O)N1
- H2O (WATER; mnx:WATER), H2O, charge 0, SMILES [H]O[H]

The same reaction in each source database:
- Rhea 57260: N(2)-(1-hydroxy-2-oxopropyl)-GDP + H2O = lactate + GDP + H(+)
